A logical model (Homo sapiens)


Species
- Nrf2/Maf_complex: symbol csa2; levels 0-1
- BACH1/Maf_complex: symbol csa4; levels 0-1
- ALAS1:ALAS2_complex: symbol csa5; levels 0-1; fixed; UniProt P13196 ALAS1; UniProt P22557 ALAS2
- Ubiquitin Ligase Complex_complex_cell: symbol csa8; levels 0-1; UniProt Q14145 KEAP1; UniProt Q15843 NEDD8; UniProt Q13618 CUL3; UniProt P62877 RBX1; UniProt Q16236 NFE2L2; InterPro IPR000608
- Ubiquitin Ligase Complex_complex_cell: symbol csa10; levels 0-1; UniProt Q14145 KEAP1; UniProt Q15843 NEDD8; UniProt Q13618 CUL3; UniProt P62877 RBX1; UniProt Q16236 NFE2L2; UniProt P0CG48 UBC; InterPro IPR000608
- SLC40A1:CP:Cu2+_complex: symbol csa12; levels 0-1; UniProt P00450 CP; UniProt Q9NP59 SLC40A1; CHEBI:29036
- CYBRD1:Heme_complex: symbol csa13; levels 0-1; fixed; UniProt Q53TN4 CYBRD1; CHEBI:30413
- ALAD:Zn2+_complex: symbol csa14; levels 0-1; fixed; UniProt P13716 ALAD; CHEBI:29105
- CUL3:RBX1_complex: symbol csa19; levels 0-1; fixed; UniProt Q13618 CUL3; UniProt P62877 RBX1
- SLC40A1:HEPH:Cu2+_complex: symbol csa22; levels 0-1; fixed; UniProt Q9BQS7 HEPH; UniProt Q9NP59 SLC40A1; CHEBI:28694
- TFRC:holoTF_complex_cell: symbol csa27; levels 0-1; UniProt P02787 TF; CHEBI:29034; UniProt P02786 TFRC
- TFRC:holoTF_complex_endosome: symbol csa29; levels 0-1; UniProt P02787 TF; CHEBI:29034; UniProt P02786 TFRC
- TFRC:TF_complex_endosome: symbol csa30; levels 0-1; UniProt P02787 TF; UniProt P02786 TFRC
- TFRC:TF_complex_cell: symbol csa31; levels 0-1; UniProt P02787 TF; UniProt P02786 TFRC
- Ubiquitin Ligase Complex_complex_cell: symbol csa32; levels 0-1; UniProt Q14145 KEAP1; UniProt Q15843 NEDD8; UniProt Q13618 CUL3; UniProt P62877 RBX1; UniProt Q16236 NFE2L2; UniProt P0CG48 UBC; InterPro IPR000608
- HMBS:DIPY_complex: symbol csa15; levels 0-1; fixed; CHEBI:36319; UniProt P08397 HMBS
- TXNIP:NLRP3_complex: symbol csa74; levels 0-1; UniProt Q9H3M7 TXNIP; UniProt Q96P20 NLRP3
- NLRP3:SUGT1:HSP90_complex: symbol csa72; levels 0-1; UniProt P08238 HSP90AB1; UniProt Q96P20 NLRP3; UniProt Q9Y2Z0 SUGT1
- Nf-KB Complex_complex: symbol csa101; levels 0-1; fixed; UniProt P19838 NFKB1; UniProt Q04206 RELA; UniProt Q00653 NFKB2
- BLVRA:Zn2+_complex: symbol csa21; levels 0-1; CHEBI:29805; UniProt P53004 BLVRA
- Thioredoxin:TXNIP_complex: symbol csa69; levels 0-1; UniProt P10599 TXN; UniProt Q9H3M7 TXNIP
- PSTPIP1 trimer:Pyrin trimer_complex: symbol csa83; levels 0-1; UniProt O15553 MEFV; UniProt O43586 PSTPIP1
- Pyrin trimer:ASC_complex: symbol csa88; levels 0-1; UniProt O15553 MEFV; UniProt Q9ULZ3 PYCARD
- Pyrin trimer_complex: symbol csa85; levels 0-1; fixed; UniProt O15553 MEFV
- NLRP3 oligomer:ASC:Caspase1_complex: symbol csa78; levels 0-1; UniProt P29466 CASP1; UniProt Q9ULZ3 PYCARD; CHEBI:36080
- Ferritin_complex: symbol csa11; levels 0-1; UniProt P02794 FTH1
- ALB/BIL_complex: symbol csa3; levels 0-1; UniProt P02768 ALB; CHEBI:16990
- Caspase-1 Tetramer_complex: symbol csa93; levels 0-1; UniProt P29466 CASP1
- CASP1(120-197):CASP1(317-404)_complex: symbol csa94; levels 0-1; UniProt P29466 CASP1
- PPO:FAD_complex: symbol csa17; levels 0-1; fixed; CHEBI:16238; UniProt P50336 PPOX
- MAF: symbol sa5; levels 0-1; fixed; UniProt O75444 MAF
- NRF2_empty: symbol sa6; levels 0-1; fixed; UniProt Q16236 NFE2L2
- Panhematin_drug: symbol sa20; levels 0-1; fixed; CHEBI:50385
- Heme_simple_molecule_cell: symbol sa21; levels 0-1; CHEBI:30413
- Biliverdin_simple_molecule: symbol sa22; levels 0-1; CHEBI:17033
- Heme_simple_molecule_mitochondrial matrix: symbol sa23; levels 0-1; CHEBI:30413
- O2_simple_molecule_cell: symbol sa24; levels 0-1; fixed; CHEBI:15379
- NADPH_simple_molecule: symbol sa25; levels 0-1; fixed; CHEBI:16474
- H2O_simple_molecule_cell: symbol sa26; levels 0-1; CHEBI:15377
- NADP+_simple_molecule: symbol sa27; levels 0-1; CHEBI:18009
- Fe2+_ion_cell: symbol sa28; levels 0-1; CHEBI:29033
- HMOX1_cell: symbol sa29; levels 0-1; UniProt P09601 HMOX1
- FLVCR1-2: symbol sa30; levels 0-1; fixed; UniProt Q9Y5Y0 FLVCR1
- CO_simple_molecule: symbol sa31; levels 0-1; CHEBI:17245
- Bilirubin_simple_molecule: symbol sa32; levels 0-1; CHEBI:16990
- BLVRB: symbol sa36; levels 0-1; UniProt P30043 BLVRB
- ABCC1: symbol sa39; levels 0-1; UniProt P02768 ALB
- NRF2_phosphorylated_nucleus: symbol sa43; levels 0-1; UniProt Q16236 NFE2L2
- BACH1: symbol sa44; levels 0-1; UniProt O14867 BACH1; GeneID 571
- miRNA-155_rna: symbol sa48; levels 0-1; fixed; GeneID 406947
- HMOX1_rna: symbol sa50; levels 0-1; GeneID 3162
- FECH: symbol sa53; levels 0-1; UniProt P22830 FECH
- PRIN9_simple_molecule_mitochondrial matrix: symbol sa54; levels 0-1; CHEBI:15430
- Fe2+_ion_mitochondrial matrix: symbol sa55; levels 0-1; fixed; CHEBI:29033
- Pb2+_ion: symbol sa56; levels 0-1; fixed; CHEBI:27889
- H+_ion_mitochondrial matrix: symbol sa57; levels 0-1; CHEBI:15378
- SUCC-CoA_simple_molecule: symbol sa65; levels 0-1; fixed; CHEBI:57292
- Gly_simple_molecule: symbol sa68; levels 0-1; fixed; CHEBI:57305
- dALA_simple_molecule_mitochondrial matrix: symbol sa69; levels 0-1; CHEBI:356416
- CO2_simple_molecule_mitochondrial matrix: symbol sa70; levels 0-1; CHEBI:16526
- CoA-SH_simple_molecule: symbol sa71; levels 0-1; CHEBI:15346
- dALA_simple_molecule_cell: symbol sa72; levels 0-1; CHEBI:356416
- KEAP1: symbol sa78; levels 0-1; fixed; UniProt Q14145 KEAP1
- PBG_simple_molecule: symbol sa101; levels 0-1; CHEBI:58126
- H+_ion_cell: symbol sa104; levels 0-1; CHEBI:15378
- HMBL_simple_molecule: symbol sa105; levels 0-1; CHEBI:57845
- NH4+_ion: symbol sa107; levels 0-1; CHEBI:28938
- URO3_simple_molecule: symbol sa111; levels 0-1; CHEBI:15437
- UROS: symbol sa112; levels 0-1; fixed; UniProt P10746 UROS
- COPRO3_simple_molecule_cell: symbol sa113; levels 0-1; CHEBI:15439
- UROD: symbol sa114; levels 0-1; fixed; UniProt P06132 UROD
- COPRO3_simple_molecule_mitochondrion: symbol sa115; levels 0-1; CHEBI:15439
- PPGEN9_simple_molecule: symbol sa116; levels 0-1; CHEBI:15435
- PRIN9_simple_molecule_mitochondrion: symbol sa117; levels 0-1; CHEBI:15430
- CPOX: symbol sa118; levels 0-1; fixed; UniProt P36551 CPOX
- O2_simple_molecule_mitochondrion: symbol sa121; levels 0-1; fixed; CHEBI:15379
- CO2_simple_molecule_mitochondrion: symbol sa122; levels 0-1; CHEBI:16526
- H2O2_simple_molecule: symbol sa123; levels 0-1; CHEBI:16240
- Dimethly fumarate_drug: symbol sa126; levels 0-1; fixed; CHEBI:76004
- Ferroptosis_phenotype: symbol sa127; levels 0-1; GO:0097707
- Poly-unsaturated fatty acid_simple_molecule: symbol sa128; levels 0-1; fixed; CHEBI:26208
- Lipid Peroxide_simple_molecule: symbol sa130; levels 0-1; CHEBI:61051
- Fe2+_ion_default_compartment: symbol sa135; levels 0-1; CHEBI:29033
- Fe3+_ion_default_compartment: symbol sa138; levels 0-1; CHEBI:29034
- SLC40A1_rna: symbol sa140; levels 0-1; GeneID 30061
- FTH1_rna: symbol sa144; levels 0-1; GeneID 2495
- FTL_rna: symbol sa145; levels 0-1; GeneID 2512
- FECH_rna: symbol sa147; levels 0-1; GeneID 2235
- BLVRA_rna: symbol sa150; levels 0-1; GeneID 644
- BLVRB_rna: symbol sa151; levels 0-1; GeneID 645
- Fe(3+)O(OH)_simple_molecule: symbol sa152; levels 0-1; CHEBI:78619
- O2_simple_molecule_default_compartment: symbol sa156; levels 0-1; fixed; CHEBI:15379
- H+_ion_default_compartment: symbol sa157; levels 0-1; fixed; CHEBI:15378
- H2O_simple_molecule_default_compartment: symbol sa158; levels 0-1; CHEBI:15377
- SLC11A2: symbol sa164; levels 0-1; fixed; UniProt P49281 SLC11A2
- Reactive Oxygen Species_simple_molecule: symbol sa165; levels 0-1; CHEBI:26523
- Lipid alcohol_simple_molecule: symbol sa166; levels 0-1; CHEBI:24026
- GPX4: symbol sa167; levels 0-1; fixed; UniProt P36969 GPX4
- HMOX1_cell_active: symbol sa168; levels 0-1
- ORF3a: symbol sa169; levels 0-1; fixed; UniProt P0DTC3
- ORF9c: symbol sa171; levels 0-1; fixed
- CAND1: symbol sa189; levels 0-1; fixed; UniProt Q86VP6 CAND1
- PKC: symbol sa190; levels 0-1; fixed; InterPro IPR012233
- NRF2_phosphorylated_cell: symbol sa3; levels 0-1; UniProt Q16236 NFE2L2
- e-_ion_default_compartment: symbol sa195; levels 0-1; fixed; CHEBI:10545
- FLVCR1-1: symbol sa196; levels 0-1; fixed; UniProt Q9Y5Y0 FLVCR1
- Heme_simple_molecule_default_compartment: symbol sa197; levels 0-1; CHEBI:30413
- ABCG2: symbol sa198; levels 0-1; fixed; UniProt Q9UNQ0 ABCG2
- ATP_simple_molecule: symbol sa203; levels 0-1; fixed; CHEBI:30616
- ADP_simple_molecule: symbol sa204; levels 0-1; CHEBI:456216
- Pi_simple_molecule: symbol sa205; levels 0-1; CHEBI:18367
- Transferrin: symbol sa214; levels 0-1; UniProt P02787 TF
- Fe3+_ion_endosome: symbol sa229; levels 0-1; CHEBI:29034
- Fe2+_ion_endosome: symbol sa238; levels 0-1; CHEBI:29033
- MCOLN1: symbol sa241; levels 0-1; fixed; UniProt Q9GZU1 MCOLN1
- e-_ion_endosome: symbol sa242; levels 0-1; fixed; CHEBI:10545
- STEAP3: symbol sa243; levels 0-1; fixed; UniProt Q658P3 STEAP3
- NRF2_ubiquitinated: symbol sa249; levels 0-1
- NLRP3_cell: symbol sa362; levels 0-1; UniProt Q96P20 NLRP3
- TXNIP: symbol sa363; levels 0-1; UniProt Q9H3M7 TXNIP
- TXN_cell: symbol sa364; levels 0-1; fixed; UniProt P10599 TXN
- TXN_cell: symbol sa366; levels 0-1; UniProt P10599 TXN
- NLRP3_rna: symbol sa367; levels 0-1; GeneID 114548
- ASC: symbol sa375; levels 0-1; fixed; UniProt Q9ULZ3 PYCARD
- PSTPIP1: symbol sa377; levels 0-1; fixed; UniProt O43586 PSTPIP1
- CTSG: symbol sa381; levels 0-1; fixed; UniProt P08311 CTSG
- CASP1_cell: symbol sa382; levels 0-1; UniProt P29466 CASP1
- CASP1_cell: symbol sa385; levels 0-1; UniProt P29466 CASP1
- proIL-1B_cell: symbol sa460; levels 0-1; UniProt P01584 IL1B
- proIL-18_cell: symbol sa461; levels 0-1; UniProt Q14116 IL18
- proIL-1B_cell: symbol sa462; levels 0-1; fixed; UniProt P01584 IL1B
- proIL-18_cell: symbol sa463; levels 0-1; fixed; UniProt Q14116 IL18
- IL-1B_cell: symbol sa464; levels 0-1; UniProt P01584 IL1B
- IL-18_cell: symbol sa465; levels 0-1; UniProt Q14116 IL18
- IL-1B_default_compartment: symbol sa466; levels 0-1; UniProt P01584 IL1B
- IL-18_default_compartment: symbol sa467; levels 0-1; UniProt Q14116 IL18
- NLRP3_cell_active: symbol sa468; levels 0-1
- SARS Orf3a: symbol sa469; levels 0-1; fixed; UniProt P59632
- SARS E: symbol sa471; levels 0-1; fixed; UniProt P59637 E
- NLRP3 Elicitor Small Molecules_simple_molecule: symbol sa494; levels 0-1; fixed; CHEBI:46661; CHEBI:16336; CHEBI:30563
- NLRP3 Elicitor Proteins: symbol sa495; levels 0-1; fixed; UniProt P05067 APP; UniProt P09616 hly
- CK2: symbol sa526; levels 0-1; fixed
- DAMPs_phenotype: symbol sa527; levels 0-1; fixed; GO:0002221
- PAMPs_phenotype: symbol sa528; levels 0-1; fixed; GO:0002221

Logical rules
- Nrf2/Maf_complex: level 1 if sa43 = 1 and sa5 = 1; otherwise 0
   inputs: NRF2_phosphorylated_nucleus (activates), MAF (activates)
   PMID 31827672, PMID 29717933
- BACH1/Maf_complex: level 1 if sa5 = 1 and sa44 = 1; otherwise 0
   inputs: MAF (activates), BACH1 (activates)
   PMID 28082120
   https://www.sciencedirect.com/science/article/pii/S0002944016305326
- Ubiquitin Ligase Complex_complex_cell (csa8): level 1 if sa189 = 0 or csa19 = 1 or sa6 = 1 and sa78 = 1 and sa126 = 0; otherwise 0
   inputs: CAND1 (inhibits), CUL3:RBX1_complex (activates), NRF2_empty (activates), KEAP1 (activates), Dimethly fumarate_drug (inhibits)
   PMID 20486766, PMID 31692987, PMID 15572695, PMID 20486766, PMID 31692987, PMID 16449638
- Ubiquitin Ligase Complex_complex_cell (csa10): level 1 if csa8 = 1; otherwise 0
   inputs: Ubiquitin Ligase Complex_complex_cell (csa8) (activates)
   PMID 20486766, PMID 31692987, PMID 15572695
   https://www.ncbi.nlm.nih.gov/pmc/articles/PMC2966484/figure/f5/
- SLC40A1:CP:Cu2+_complex: level 1 if sa140 = 1; otherwise 0
   inputs: SLC40A1_rna (activates)
- TFRC:holoTF_complex_cell: level 1 if csa31 = 1 or sa138 = 1 and sa214 = 1; otherwise 0
   inputs: TFRC:TF_complex_cell (activates), Fe3+_ion_default_compartment (activates), Transferrin (activates)
   Reactome ID: R-HSA-917987.1 Reactome ID: R-HSA-917839.1 Reactome ID: R-HSA-917888.2
- TFRC:holoTF_complex_endosome: level 1 if csa27 = 1; otherwise 0
   inputs: TFRC:holoTF_complex_cell (activates)
   Reactome ID: R-HSA-917807.2
- TFRC:TF_complex_endosome: level 1 if csa29 = 1; otherwise 0
   inputs: TFRC:holoTF_complex_endosome (activates)
   Reactome ID: R-HSA-917835.1
- TFRC:TF_complex_cell: level 1 if csa30 = 1; otherwise 0
   inputs: TFRC:TF_complex_endosome (activates)
   Reactome ID: R-HSA-917814.1
- Ubiquitin Ligase Complex_complex_cell (csa32): level 1 if csa10 = 1; otherwise 0
   inputs: Ubiquitin Ligase Complex_complex_cell (csa10) (activates)
- TXNIP:NLRP3_complex: level 1 if sa362 = 1 and sa363 = 1; otherwise 0
   inputs: NLRP3_cell (activates), TXNIP (activates)
   https://identifiers.org/reactome:R-HSA-1250272.3
- NLRP3:SUGT1:HSP90_complex: level 1 if csa72 = 1 or sa367 = 1; otherwise 0
   inputs: NLRP3:SUGT1:HSP90_complex (activates), NLRP3_rna (activates)
   Reactome ID: R-HSA-873951.2 Reactome ID: R-HSA-874087.2 https://identifiers.org/reactome:R-HSA-9603905.2
- BLVRA:Zn2+_complex: level 1 if sa150 = 1; otherwise 0
   inputs: BLVRA_rna (activates)
- Thioredoxin:TXNIP_complex: level 1 if sa363 = 1 and sa364 = 1; otherwise 0
   inputs: TXNIP (activates), TXN_cell (sa364) (activates)
   Reactome ID: R-HSA-1250264.2
- PSTPIP1 trimer:Pyrin trimer_complex: level 1 if csa85 = 1 and sa377 = 1; otherwise 0
   inputs: Pyrin trimer_complex (activates), PSTPIP1 (activates)
   Reactome ID: R-HSA-879221.2
- Pyrin trimer:ASC_complex: level 1 if sa375 = 1 and csa85 = 1; otherwise 0
   inputs: ASC (activates), Pyrin trimer_complex (activates)
   Reactome ID: R-HSA-877361.2
- NLRP3 oligomer:ASC:Caspase1_complex: level 1 if sa468 = 1 and sa375 = 1 or csa78 = 1 and sa381 = 1; otherwise 0
   inputs: NLRP3_cell_active (activates), ASC (activates), NLRP3 oligomer:ASC:Caspase1_complex (activates), CTSG (activates)
   Reactome ID: R-HSA-844612.2 Reactome ID: R-HSA-844610.2 Reactome ID: R-HSA-448678.3
- Ferritin_complex: level 1 if sa144 = 1 or sa145 = 1; otherwise 0
   inputs: FTH1_rna (activates), FTL_rna (activates)
- ALB/BIL_complex: level 1 if sa32 = 1 and sa39 = 1; otherwise 0
   inputs: Bilirubin_simple_molecule (activates), ABCC1 (activates)
   Reactome ID: R-HSA-9661432.1 Reactome ID: R-HSA-9661405.1
- Caspase-1 Tetramer_complex: level 1 if csa94 = 1; otherwise 0
   inputs: CASP1(120-197):CASP1(317-404)_complex (activates)
   Reactome ID: R-HSA-448702.2
- CASP1(120-197):CASP1(317-404)_complex: level 1 if csa78 = 1 and sa381 = 1 or csa78 = 1 and sa381 = 1; otherwise 0
   inputs: NLRP3 oligomer:ASC:Caspase1_complex (activates), CTSG (activates)
   Reactome ID: R-HSA-448673.1 Reactome ID: R-HSA-448678.3 Reactome ID: R-HSA-448678.3
- Heme_simple_molecule_cell: level 1 if sa23 = 1 and sa30 = 1; otherwise 0
   inputs: Heme_simple_molecule_mitochondrial matrix (activates), FLVCR1-2 (activates)
   Reactome ID: R-HSA-9661408.1
- Biliverdin_simple_molecule: level 1 if sa21 = 1 and sa24 = 1 and sa25 = 1 and sa168 = 1; otherwise 0
   inputs: Heme_simple_molecule_cell (activates), O2_simple_molecule_cell (activates), NADPH_simple_molecule (activates), HMOX1_cell_active (activates)
   Reactome ID: R-HSA-189398.2
- Heme_simple_molecule_mitochondrial matrix: level 1 if sa54 = 1 and sa55 = 1 and sa53 = 1 and sa56 = 0; otherwise 0
   inputs: PRIN9_simple_molecule_mitochondrial matrix (activates), Fe2+_ion_mitochondrial matrix (activates), FECH (activates), Pb2+_ion (inhibits)
   Reactome ID: R-HSA-189465.2
- H2O_simple_molecule_cell: level 1 if sa21 = 1 and sa24 = 1 and sa25 = 1 and sa168 = 1 or sa72 = 1 and csa14 = 1; otherwise 0
   inputs: Heme_simple_molecule_cell (activates), O2_simple_molecule_cell (activates), NADPH_simple_molecule (activates), HMOX1_cell_active (activates), dALA_simple_molecule_cell (activates), ALAD:Zn2+_complex (activates)
   Reactome ID: R-HSA-189398.2 Reactome ID: R-HSA-189439.2
- NADP+_simple_molecule: level 1 if sa21 = 1 and sa24 = 1 and sa25 = 1 and sa168 = 1 or (sa36 = 1 or csa21 = 1) and sa22 = 1 and sa25 = 1; otherwise 0
   inputs: Heme_simple_molecule_cell (activates), O2_simple_molecule_cell (activates), NADPH_simple_molecule (activates), HMOX1_cell_active (activates), Biliverdin_simple_molecule (activates), BLVRB (activates), BLVRA:Zn2+_complex (activates)
   Reactome ID: R-HSA-189398.2 Reactome ID: R-HSA-189384.4
- Fe2+_ion_cell: level 1 if sa21 = 1 and sa24 = 1 and sa25 = 1 and sa168 = 1 or sa135 = 1 and sa164 = 1 or sa28 = 1 or sa238 = 1 and sa241 = 1; otherwise 0
   inputs: Heme_simple_molecule_cell (activates), O2_simple_molecule_cell (activates), NADPH_simple_molecule (activates), HMOX1_cell_active (activates), Fe2+_ion_default_compartment (activates), SLC11A2 (activates), Fe2+_ion_cell (activates), Fe2+_ion_endosome (activates), MCOLN1 (activates)
   Reactome ID: R-HSA-189398.2 Reactome ID: R-HSA-435349.1 Reactome ID: R-HSA-917936.1
- HMOX1_cell: level 1 if sa50 = 1; otherwise 0
   inputs: HMOX1_rna (activates)
- CO_simple_molecule: level 1 if sa21 = 1 and sa24 = 1 and sa25 = 1 and sa168 = 1; otherwise 0
   inputs: Heme_simple_molecule_cell (activates), O2_simple_molecule_cell (activates), NADPH_simple_molecule (activates), HMOX1_cell_active (activates)
   Reactome ID: R-HSA-189398.2
- Bilirubin_simple_molecule: level 1 if (sa36 = 1 or csa21 = 1) and sa22 = 1 and sa25 = 1; otherwise 0
   inputs: Biliverdin_simple_molecule (activates), NADPH_simple_molecule (activates), BLVRB (activates), BLVRA:Zn2+_complex (activates)
   Reactome ID: R-HSA-189384.4
- BLVRB: level 1 if sa151 = 1; otherwise 0
   inputs: BLVRB_rna (activates)
- ABCC1: level 1 if sa171 = 1; otherwise 0
   inputs: ORF9c (activates)
- NRF2_phosphorylated_nucleus: level 1 if sa3 = 1; otherwise 0
   inputs: NRF2_phosphorylated_cell (activates)
   PMID 12198130
- BACH1: level 1 if sa48 = 0; otherwise 0
   inputs: miRNA-155_rna (inhibits)
   PMID 28082120, PMID 21982894
- HMOX1_rna: level 1 if csa2 = 1 and csa4 = 0; otherwise 0
   inputs: Nrf2/Maf_complex (activates), BACH1/Maf_complex (inhibits)
   PMID 10473555, PMID 31827672, PMID 30692038, PMID 29717933
- FECH: level 1 if sa147 = 1; otherwise 0
   inputs: FECH_rna (activates)
- PRIN9_simple_molecule_mitochondrial matrix: level 1 if sa117 = 1; otherwise 0
   inputs: PRIN9_simple_molecule_mitochondrion (activates)
   Reactome ID: R-HSA-189457.2
- H+_ion_mitochondrial matrix: level 1 if sa54 = 1 and sa55 = 1 and sa53 = 1 and sa56 = 0; otherwise 0
   inputs: PRIN9_simple_molecule_mitochondrial matrix (activates), Fe2+_ion_mitochondrial matrix (activates), FECH (activates), Pb2+_ion (inhibits)
   Reactome ID: R-HSA-189465.2
- dALA_simple_molecule_mitochondrial matrix: level 1 if sa65 = 1 and sa68 = 1 and sa57 = 1 and csa5 = 1 and sa23 = 0 and sa20 = 0; otherwise 0
   inputs: SUCC-CoA_simple_molecule (activates), Gly_simple_molecule (activates), H+_ion_mitochondrial matrix (activates), ALAS1:ALAS2_complex (activates), Heme_simple_molecule_mitochondrial matrix (inhibits), Panhematin_drug (inhibits)
   PMID 25446301
   Reactome ID: R-HSA-189442.3
- CO2_simple_molecule_mitochondrial matrix: level 1 if sa65 = 1 and sa68 = 1 and sa57 = 1 and csa5 = 1 and sa23 = 0 and sa20 = 0; otherwise 0
   inputs: SUCC-CoA_simple_molecule (activates), Gly_simple_molecule (activates), H+_ion_mitochondrial matrix (activates), ALAS1:ALAS2_complex (activates), Heme_simple_molecule_mitochondrial matrix (inhibits), Panhematin_drug (inhibits)
   PMID 25446301
   Reactome ID: R-HSA-189442.3
- CoA-SH_simple_molecule: level 1 if sa65 = 1 and sa68 = 1 and sa57 = 1 and csa5 = 1 and sa23 = 0 and sa20 = 0; otherwise 0
   inputs: SUCC-CoA_simple_molecule (activates), Gly_simple_molecule (activates), H+_ion_mitochondrial matrix (activates), ALAS1:ALAS2_complex (activates), Heme_simple_molecule_mitochondrial matrix (inhibits), Panhematin_drug (inhibits)
   PMID 25446301
   Reactome ID: R-HSA-189442.3
- dALA_simple_molecule_cell: level 1 if sa69 = 1; otherwise 0
   inputs: dALA_simple_molecule_mitochondrial matrix (activates)
   Reactome ID: R-HSA-189456.2
- PBG_simple_molecule: level 1 if sa72 = 1 and csa14 = 1; otherwise 0
   inputs: dALA_simple_molecule_cell (activates), ALAD:Zn2+_complex (activates)
   Reactome ID: R-HSA-189439.2
- H+_ion_cell: level 1 if sa72 = 1 and csa14 = 1; otherwise 0
   inputs: dALA_simple_molecule_cell (activates), ALAD:Zn2+_complex (activates)
   Reactome ID: R-HSA-189439.2
- HMBL_simple_molecule: level 1 if sa101 = 1 and sa26 = 1 and csa15 = 1; otherwise 0
   inputs: PBG_simple_molecule (activates), H2O_simple_molecule_cell (activates), HMBS:DIPY_complex (activates)
   Reactome ID: R-HSA-189406.2
- NH4+_ion: level 1 if sa101 = 1 and sa26 = 1 and csa15 = 1; otherwise 0
   inputs: PBG_simple_molecule (activates), H2O_simple_molecule_cell (activates), HMBS:DIPY_complex (activates)
   Reactome ID: R-HSA-189406.2
- URO3_simple_molecule: level 1 if sa105 = 1 and sa112 = 1; otherwise 0
   inputs: HMBL_simple_molecule (activates), UROS (activates)
   Reactome ID: R-HSA-189488.1
- COPRO3_simple_molecule_cell: level 1 if sa111 = 1 and sa114 = 1; otherwise 0
   inputs: URO3_simple_molecule (activates), UROD (activates)
   Reactome ID: R-HSA-189425.1
- COPRO3_simple_molecule_mitochondrion: level 1 if sa113 = 1; otherwise 0
   inputs: COPRO3_simple_molecule_cell (activates)
   Reactome ID: R-HSA-189467.2
- PPGEN9_simple_molecule: level 1 if sa115 = 1 and sa121 = 1 and sa118 = 1; otherwise 0
   inputs: COPRO3_simple_molecule_mitochondrion (activates), O2_simple_molecule_mitochondrion (activates), CPOX (activates)
   Reactome ID: R-HSA-189421.1
- PRIN9_simple_molecule_mitochondrion: level 1 if sa116 = 1 and sa121 = 1 and csa17 = 1; otherwise 0
   inputs: PPGEN9_simple_molecule (activates), O2_simple_molecule_mitochondrion (activates), PPO:FAD_complex (activates)
   Reactome ID: R-HSA-189423.1
- CO2_simple_molecule_mitochondrion: level 1 if sa115 = 1 and sa121 = 1 and sa118 = 1; otherwise 0
   inputs: COPRO3_simple_molecule_mitochondrion (activates), O2_simple_molecule_mitochondrion (activates), CPOX (activates)
   Reactome ID: R-HSA-189421.1
- H2O2_simple_molecule: level 1 if sa115 = 1 and sa121 = 1 and sa118 = 1 or sa116 = 1 and sa121 = 1 and csa17 = 1; otherwise 0
   inputs: COPRO3_simple_molecule_mitochondrion (activates), O2_simple_molecule_mitochondrion (activates), CPOX (activates), PPGEN9_simple_molecule (activates), PPO:FAD_complex (activates)
   Reactome ID: R-HSA-189421.1 Reactome ID: R-HSA-189423.1
- Ferroptosis_phenotype: level 1 if sa130 = 1; otherwise 0
   inputs: Lipid Peroxide_simple_molecule (activates)
   PMID 26794443, PMID 30692038
- Lipid Peroxide_simple_molecule: level 1 if sa128 = 1 and sa165 = 1; otherwise 0
   inputs: Poly-unsaturated fatty acid_simple_molecule (activates), Reactive Oxygen Species_simple_molecule (activates)
   PMID 26794443, PMID 30692038
- Fe2+_ion_default_compartment: level 1 if sa28 = 1 and csa12 = 1 or sa28 = 1 and csa22 = 1 or sa138 = 1 and sa195 = 1 and csa13 = 1; otherwise 0
   inputs: Fe2+_ion_cell (activates), SLC40A1:CP:Cu2+_complex (activates), SLC40A1:HEPH:Cu2+_complex (activates), Fe3+_ion_default_compartment (activates), e-_ion_default_compartment (activates), CYBRD1:Heme_complex (activates)
   Reactome ID: R-HSA-904830.1 Reactome ID: R-HSA-442368.2 Reactome ID: R-HSA-917805.3
- Fe3+_ion_default_compartment: level 1 if sa135 = 1 and sa156 = 1 and sa157 = 1 and csa12 = 1 or sa135 = 1 and sa157 = 1 and sa156 = 1 and csa22 = 1; otherwise 0
   inputs: Fe2+_ion_default_compartment (activates), O2_simple_molecule_default_compartment (activates), H+_ion_default_compartment (activates), SLC40A1:CP:Cu2+_complex (activates), SLC40A1:HEPH:Cu2+_complex (activates)
   Reactome ID: R-HSA-917891.2 Reactome ID: R-HSA-917933.2
- SLC40A1_rna: level 1 if sa43 = 1; otherwise 0
   inputs: NRF2_phosphorylated_nucleus (activates)
   PMID 30692038
   PMID: 21303654 PMID: 30692038
- FTH1_rna: level 1 if sa43 = 1; otherwise 0
   inputs: NRF2_phosphorylated_nucleus (activates)
   PMID 30692038
- FTL_rna: level 1 if sa43 = 1; otherwise 0
   inputs: NRF2_phosphorylated_nucleus (activates)
   PMID 30692038
- FECH_rna: level 1 if sa43 = 1; otherwise 0
   inputs: NRF2_phosphorylated_nucleus (activates)
   PMID 30692038, PMID 23766848
- BLVRA_rna: level 1 if sa43 = 1; otherwise 0
   inputs: NRF2_phosphorylated_nucleus (activates)
   PMID 30692038
- BLVRB_rna: level 1 if sa43 = 1; otherwise 0
   inputs: NRF2_phosphorylated_nucleus (activates)
   PMID 30692038
- Fe(3+)O(OH)_simple_molecule: level 1 if sa28 = 1 and sa24 = 1 and sa104 = 1 and csa11 = 1; otherwise 0
   inputs: Fe2+_ion_cell (activates), O2_simple_molecule_cell (activates), H+_ion_cell (activates), Ferritin_complex (activates)
   https://identifiers.org/reactome:R-HSA-1562626.1
- H2O_simple_molecule_default_compartment: level 1 if sa135 = 1 and sa156 = 1 and sa157 = 1 and csa12 = 1 or sa135 = 1 and sa157 = 1 and sa156 = 1 and csa22 = 1; otherwise 0
   inputs: Fe2+_ion_default_compartment (activates), O2_simple_molecule_default_compartment (activates), H+_ion_default_compartment (activates), SLC40A1:CP:Cu2+_complex (activates), SLC40A1:HEPH:Cu2+_complex (activates)
   Reactome ID: R-HSA-917891.2 Reactome ID: R-HSA-917933.2
- Reactive Oxygen Species_simple_molecule: level 1 if sa28 = 1 or sa31 = 0; otherwise 0
   inputs: Fe2+_ion_cell (activates), CO_simple_molecule (inhibits)
   PMID 26794443, PMID 30692038, PMID 28356568, PMID 25770182
- Lipid alcohol_simple_molecule: level 1 if sa130 = 1 and sa167 = 1; otherwise 0
   inputs: Lipid Peroxide_simple_molecule (activates), GPX4 (activates)
   PMID 26794443, PMID 30692038
- HMOX1_cell_active: level 1 if sa29 = 1 and sa169 = 1; otherwise 0
   inputs: HMOX1_cell (activates), ORF3a (activates)
   Could not find this site in identifiers.org. This interaction is described in the Gordon et.al. preprint. https://www.biorxiv.org/content/10.1101/2020.03.22.002386v3
- NRF2_phosphorylated_cell: level 1 if (sa190 = 1 or sa526 = 1) and sa6 = 1; otherwise 0
   inputs: NRF2_empty (activates), PKC (activates), CK2 (activates)
   PMID 31692987, PMID 12198130
- Heme_simple_molecule_default_compartment: level 1 if sa21 = 1 and sa196 = 1 or sa21 = 1 and sa203 = 1 and sa26 = 1 and sa198 = 1; otherwise 0
   inputs: Heme_simple_molecule_cell (activates), FLVCR1-1 (activates), ATP_simple_molecule (activates), H2O_simple_molecule_cell (activates), ABCG2 (activates)
   Reactome ID: R-HSA-917892.2 Reactome ID: R-HSA-917979.2
- ADP_simple_molecule: level 1 if sa21 = 1 and sa203 = 1 and sa26 = 1 and sa198 = 1; otherwise 0
   inputs: Heme_simple_molecule_cell (activates), ATP_simple_molecule (activates), H2O_simple_molecule_cell (activates), ABCG2 (activates)
   Reactome ID: R-HSA-917979.2
- Pi_simple_molecule: level 1 if sa21 = 1 and sa203 = 1 and sa26 = 1 and sa198 = 1; otherwise 0
   inputs: Heme_simple_molecule_cell (activates), ATP_simple_molecule (activates), H2O_simple_molecule_cell (activates), ABCG2 (activates)
   Reactome ID: R-HSA-917979.2
- Transferrin: level 1 if csa31 = 1; otherwise 0
   inputs: TFRC:TF_complex_cell (activates)
   Reactome ID: R-HSA-917839.1
- Fe3+_ion_endosome: level 1 if csa29 = 1; otherwise 0
   inputs: TFRC:holoTF_complex_endosome (activates)
   Reactome ID: R-HSA-917835.1
- Fe2+_ion_endosome: level 1 if sa229 = 1 and sa242 = 1 and sa243 = 1; otherwise 0
   inputs: Fe3+_ion_endosome (activates), e-_ion_endosome (activates), STEAP3 (activates)
   Reactome ID: R-HSA-917811.1
- NRF2_ubiquitinated: level 1 if csa10 = 1; otherwise 0
   inputs: Ubiquitin Ligase Complex_complex_cell (csa10) (activates)
- NLRP3_cell: level 1 if csa72 = 1; otherwise 0
   inputs: NLRP3:SUGT1:HSP90_complex (activates)
- TXNIP: level 1 if csa69 = 1 and sa165 = 1; otherwise 0
   inputs: Thioredoxin:TXNIP_complex (activates), Reactive Oxygen Species_simple_molecule (activates)
   Reactome ID: R-HSA-1250253.2
- TXN_cell (sa366): level 1 if csa69 = 1 and sa165 = 1 or sa364 = 1 and sa165 = 1; otherwise 0
   inputs: Thioredoxin:TXNIP_complex (activates), Reactive Oxygen Species_simple_molecule (activates), TXN_cell (sa364) (activates)
   Reactome ID: R-HSA-1250253.2 Reactome ID: R-HSA-1250280.1
- NLRP3_rna: level 1 if csa101 = 1; otherwise 0
   inputs: Nf-KB Complex_complex (activates)
   https://identifiers.org/reactome:R-HSA-9603905.2
- CASP1_cell (sa382): level 1 if csa78 = 1 and sa381 = 1; otherwise 0
   inputs: NLRP3 oligomer:ASC:Caspase1_complex (activates), CTSG (activates)
   Reactome ID: R-HSA-448678.3
- CASP1_cell (sa385): level 1 if csa78 = 1 and sa381 = 1; otherwise 0
   inputs: NLRP3 oligomer:ASC:Caspase1_complex (activates), CTSG (activates)
   Reactome ID: R-HSA-448678.3
- proIL-1B_cell (sa460): level 1 if sa462 = 1 and csa93 = 1; otherwise 0
   inputs: proIL-1B_cell (sa462) (activates), Caspase-1 Tetramer_complex (activates)
   Reactome ID: R-HSA-448703.4
- proIL-18_cell (sa461): level 1 if sa463 = 1 and csa93 = 1; otherwise 0
   inputs: proIL-18_cell (sa463) (activates), Caspase-1 Tetramer_complex (activates)
   Reactome ID: R-HSA-448703.4
- IL-1B_cell: level 1 if sa462 = 1 and csa93 = 1; otherwise 0
   inputs: proIL-1B_cell (sa462) (activates), Caspase-1 Tetramer_complex (activates)
   Reactome ID: R-HSA-448703.4
- IL-18_cell: level 1 if sa463 = 1 and csa93 = 1; otherwise 0
   inputs: proIL-18_cell (sa463) (activates), Caspase-1 Tetramer_complex (activates)
   Reactome ID: R-HSA-448703.4
- IL-1B_default_compartment: level 1 if sa464 = 1; otherwise 0
   inputs: IL-1B_cell (activates)
   Reactome ID: R-HSA-449058.1
- IL-18_default_compartment: level 1 if sa465 = 1; otherwise 0
   inputs: IL-18_cell (activates)
   Reactome ID: R-HSA-449058.1
- NLRP3_cell_active: level 1 if (csa74 = 1 or sa471 = 1 or sa528 = 1 or sa527 = 1 or sa469 = 1 or sa494 = 1 or sa495 = 1 or sa165 = 1) and sa362 = 1; otherwise 0
   inputs: NLRP3_cell (activates), TXNIP:NLRP3_complex (activates), SARS E (activates), PAMPs_phenotype (activates), DAMPs_phenotype (activates), SARS Orf3a (activates), NLRP3 Elicitor Small Molecules_simple_molecule (activates), NLRP3 Elicitor Proteins (activates), Reactive Oxygen Species_simple_molecule (activates)
   PMID 29789363, PMID 28741645, PMID 26331680, PMID 25770182, PMID 28356568, PMID 25847972
   Elicitor Small Molecules: Reactome ID: R-HSA-1306876.2 Elicitor Proteins: Reactome ID: R-HSA-844440.2

This is source (SBML model, repository sybila/biodivine-boolean-models).

Organism: Homo sapiens